A compound

## Properties
  Formula: C34H41NO17
  Exact mass: 735.2374
  Mol weight: 735.68

## Classification
  Phytochemical compounds > Amino acid related compounds > Cyanogenic glucosides > Cyanogenic glucosides derived from phenylalanine
  Glycosides > O-glycosides > Cyanogenic glycosides

This compound is Anthemis glycoside B.
KEGG compound C08327

## Cross-references
  CAS: 89354-49-4
  PubChem: 10525
  ChEBI: 2748
  KNApSAcK: C00001439
  NIKKAJI: J2.765.655B
